CellML model, repository ModelEngineering/ExplorerSB: Regulation of Ca2+ and electrical alternans in cardiac myocytes: role of CAMKII and repolarizing currents

Publication: PMID 17277017

This CellML model is known to run in COR to recreate the results in the published paper. The units have been checked and are consistent. The model will also open in PCEnv but currently will not run as the model produces NaNs.
ABSTRACT: Alternans of cardiac repolarization is associated with arrhythmias and sudden death. At the cellular level, alternans involves beat-to-beat oscillation of the action potential (AP) and possibly Ca2+ transient (CaT). Because of experimental difficulty in independently controlling the Ca2+ and electrical subsystems, mathematical modeling provides additional insights into mechanisms and causality. Pacing protocols were conducted in a canine ventricular myocyte model with the following results: 1) CaT alternans results from refractoriness of the sarcoplasmic reticulum Ca2+ release system; alternation of the L-type calcium current has a negligible effect; 2) CaT-AP coupling during late AP occurs through the sodium-calcium exchanger and underlies AP duration (APD) alternans; 3) increased Ca2+/calmodulin-dependent protein kinase II (CaMKII) activity extends the range of CaT and APD alternans to slower frequencies and increases alternans magnitude; its decrease suppresses CaT and APD alternans, exerting an antiarrhythmic effect; and 4) increase of the rapid delayed rectifier current (IKr) also suppresses APD alternans but without suppressing CaT alternans. Thus CaMKII inhibition eliminates APD alternans by eliminating its cause (CaT alternans) while IKr enhancement does so by weakening CaT-APD coupling. The simulations identify combined CaMKII inhibition and IKr enhancement as a possible antiarrhythmic intervention.
The complete original paper reference is cited below:
Regulation of Ca2+ and electrical alternans in cardiac myocytes: role of CAMKII and repolarizing currents, Leonid M. Livshitz and Yoram Rudy, 2007, American Journal of Physiology: Heart and Circulatory Physiology , 292, H2854-H2866. ( Full text and PDF versions of this article are available to subscribers on the American Journal of Physiology: Heart and Circulatory Physiology website). PubMed ID: 17277017

Component Environment
  values: F = 96485 C per mole, R = 8314 mJ per mole K, Temp = 310 kelvin, K_o = 4.5 mM, Na_o = 140 mM, Ca_o = 1.8 mM
  FonRT = F / Temp / R
Component cell
  values: V = -89.4356 mV, l = 0.01 cm, ra = 0.0011 cm, stim_offset = 0 ms, stim_period = 400 ms, stim_duration = 3 ms, stim_amplitude = -15 uA per uF
  vcell = 1000 * pi * ra * ra * l
  ageo = 2 * pi * ra * ra + 2 * pi * ra * l
  Acap = ageo * 2
  vmyo = vcell * 0.68
  vmito = vcell * 0.24
  vsr = vcell * 0.06
  vnsr = vcell * 0.0552
  vjsr = vcell * 0.0048
  vss = vcell * 0.02
  AF = Acap / F
  past = floor(time / stim_period) * stim_period
  i_Stim = {stim_amplitude if time - past >= stim_offset and time - past <= stim_offset + stim_duration; otherwise 0}
  caiont = ilca + icab + ipca - 2 * inaca + icat
  naiont = ina + inab + 3 * inaca + ilcana + 3 * inak
  kiont = ikr + iks + IK1 + ikp + ilcak - 2 * inak + i_Stim
  d(V)/dtime = -(naiont + kiont + caiont)
Component INa
  values: H = 0.994401, m = 0.00073478, J = 0.996101, GNa = 16 mS per uF
  ina = GNa * m * m * m * H * J * (V - ENa)
  a = 1 - 1 / (1 + exp((-(V + 40)) / 0.024))
  aH = a * 0.135 * exp((80 + V) / (-6.8))
  bH = (1 - a) / (0.13 * (1 + exp((V + 10.66) / (-11.1)))) + a * (3.56 * exp(0.079 * V) + 3.1 * 100000 * exp(0.35 * V))
  aj = a * ((-127140) * exp(0.2444 * V) - 3.474e-05 * exp((-0.04391) * V)) * 1 * (V + 37.78) / (1 + exp(0.311 * (V + 79.23)))
  bj = (1 - a) * 0.3 * exp((-2.535e-07) * V) / (1 + exp((-0.1) * (V + 32))) + a * 0.1212 * exp((-0.01052) * V) / (1 + exp((-0.1378) * (V + 40.14)))
  am = 0.32 * 1 * (V + 47.13) / (1 - exp((-0.1) * (V + 47.13)))
  bm = 0.08 * exp((-V) / 11)
  d(H)/dtime = aH * (1 - H) - bH * H
  d(m)/dtime = am * (1 - m) - bm * m
  d(J)/dtime = aj * (1 - J) - bj * J
Component ICaL
  values: d = 3.25148e-27, f = 0.997405, gacai = 1, gacao = 0.341, kmca = 0.0006 mM, pca = 0.00054 L per F ms, pna = 6.75e-07 L per F ms, ganai = 0.75, ganao = 0.75, pk = 1.93e-07 L per F ms, gaki = 0.75, gako = 0.75
  dss0 = 1 / (1 + exp((-(V + 10)) / 6.24))
  taud = dss0 * 1 * (1 - exp((-(V + 10)) / 6.24)) / (0.035 * (V + 10))
  dss1 = 1 / (1 + exp((-(V + 60)) / 0.024))
  dss = dss0 * dss1
  fss = 1 / (1 + exp((V + 32) / 8)) + 0.6 / (1 + exp((50 - V) / 20))
  tauf = 1 / (0.0197 * exp(-(0.0337 * (V + 10))^2) + 0.02)
  ibarca = pca * 4 * V * F * FonRT * (gacai * Ca_i * exp(2 * V * FonRT) - gacao * Ca_o) / (exp(2 * V * FonRT) - 1)
  ibarna = pna * V * F * FonRT * (ganai * Na_i * exp(V * FonRT) - ganao * Na_o) / (exp(V * FonRT) - 1)
  ibark = pk * V * F * FonRT * (gaki * K_i * exp(V * FonRT) - gako * K_o) / (exp(V * FonRT) - 1)
  fca = 1 / (1 + Ca_i / kmca)
  ilca = d * f * fca * ibarca
  ilcana = d * f * fca * ibarna
  ilcak = d * f * fca * ibark
  d(d)/dtime = (dss - d) / taud
  d(f)/dtime = (fss - f) / tauf
Component IK1
  values: GK1max = 0.75 mS per uF
  GK1_ = GK1max * sqrt(K_o / 5.4)
  ak1 = 1.02 / (1 + exp(0.2385 * (V - EK - 59.215)))
  bk1 = (0.49124 * exp(0.08032 * (V - EK + 5.476)) + 1 * exp(0.06175 * (V - EK - 594.31))) / (1 + exp((-0.5143) * (V - EK + 4.753)))
  gK1 = GK1_ * ak1 / (ak1 + bk1)
  IK1 = gK1 * (V - EK)
Component IKr
  values: gkrmax = 0.02614 mS per uF, xr = 0.000162195
  r = 1 / (1 + exp((V + 9) / 22.4))
  ikr = gkrmax * sqrt(K_o / 5.4) * xr * r * (V - EK)
  xrss = 1 / (1 + exp((-(V + 10.085)) / 4.25))
  tauxr = 1 / (0.00138 * (V + 14.2) / (1 - exp((-0.123) * (V + 14.2))) + 0.00061 * (V + 38.9) / (exp(0.145 * (V + 38.9)) - 1))
  d(xr)/dtime = (xrss - xr) / tauxr
Component IKs
  values: GKsmax = 0.433 mS per uF, xs1 = 0.0285147, xs2 = 0.0764114
  gks = GKsmax * (1 + 0.6 / (1 + (3.8e-05 / Ca_i)^1.4))
  xss = 1 / (1 + exp((-(V - 1.5)) / 16.7))
  tauxs = 1 / (7.19e-05 * (V + 30) / (1 - exp((-0.148) * (V + 30))) + 0.000131 * (V + 30) / (exp(0.0687 * (V + 30)) - 1))
  iks = gks * xs1 * xs2 * (V - EKs)
  d(xs1)/dtime = (xss - xs1) / tauxs
  d(xs2)/dtime = (xss - xs2) / tauxs / 4
Component INaK
  values: kmnai = 10 mM, kmko = 1.5 mM, ibarnak = 2.25 uA per uF
  sigma = (exp(Na_o / 67.3) - 1) / 7
  fnak = 1 / (1 + 0.1245 * exp((-0.1) * V * FonRT) + 0.0365 * sigma * exp((-V) * FonRT))
  inak = ibarnak * fnak / (1 + (kmnai / Na_i)^2) / (1 + kmko / K_o)
Component INaCa
  values: c1 = 0.00025 uA per uF, c2 = 0.0001, gammas = 0.15
  inaca = c1 * exp((gammas - 1) * V * FonRT) * (exp(V * FonRT) * Na_i^3 * Ca_o - Na_o^3 * Ca_i) / (1 + c2 * exp((gammas - 1) * V * FonRT) * (exp(V * FonRT) * Na_i^3 * Ca_o + Na_o^3 * Ca_i))
Component IKp
  values: GKpmax = 0.00552 mS per uF
  ikp = GKpmax * (V - EK) / (1 + exp((7.488 - V) / 5.98))
Component IpCa
  values: ibarpca = 1.15 uA per uF, kmpca = 0.0005 mM
  ipca = ibarpca * Ca_i / (kmpca + Ca_i)
Component ICab
  values: gcab = 0.003016 mS per uF
  icab = gcab * (V - ln(Ca_o / Ca_i) / (2 * FonRT))
Component INab
  values: GNab = 0.004 mS per uF
  inab = GNab * (V - ENa)
Component ICaT
  values: b = 0.000927462, g = 0.952834, gcat = 0.05 mS per uF
  icat = gcat * b * b * g * (V - ECa)
  bss = 1 / (1 + exp((-(V + 14)) / 10.8))
  taub = 3.7 + 6.1 / (1 + exp((V + 25) / 4.5))
  gss = 1 / (1 + exp((V + 60) / 5.6))
  aa = 1 - 1 / (1 + exp((-V) / 0.0024))
  taug = aa * 1 * ((-0.875) * V + 12) + 12 * (1 - aa)
  d(b)/dtime = (bss - b) / taub
  d(g)/dtime = (gss - g) / taug
Component reversal_potentials
  values: prnak = 0.01833
  ENa = ln(Na_o / Na_i) / FonRT
  ECa = ln(Ca_o / Ca_i) / 2 / FonRT
  EK = ln(K_o / K_i) / FonRT
  EKs = ln((K_o + prnak * Na_o) / (K_i + prnak * Na_i)) / FonRT
Component Irel
  values: Rel = 1.06874e-23 mM per ms, K_Relss = 1 mM, tau = 4.75 ms, kappa = 0.125 mM per mV ms, qn = 9, kmcsqn = 0.8 mM, csqnbar = 10 mM
  alpha_Rel = tau * kappa
  bbb = csqnbar + kmcsqn - Ca_JSR_T
  c = Ca_JSR_T * kmcsqn
  Ca_JSR_free = (-bbb) / 2 + sqrt(bbb^2 + 4 * c) / 2
  Rel_ss = ilca * alpha_Rel / (1 + (K_Relss / Ca_JSR_free)^qn)
  tau_Rel = tau / (1 + 0.0123 / Ca_JSR_free)
  d(Rel)/dtime = (-(Rel_ss + Rel)) / tau_Rel
Component Iup_Ileak
  values: kmup = 0.00092 mM, iupbar = 0.00875 mM per ms, nsrbar = 15 mM
  iup = iupbar * Ca_i / (Ca_i + kmup)
  ileak = iupbar * Ca_NSR / nsrbar
Component Itr
  values: tautr = 120 ms
  itr = (Ca_NSR - Ca_JSR_free) / tautr
Component Na
  values: Na_i = 16.6127 mM
  d(Na_i)/dtime = (-naiont) * AF / vmyo
Component K
  values: K_i = 139.731 mM
  d(K_i)/dtime = (-kiont) * AF / vmyo
Component Ca
  values: Ca_T = 0.025706 mM, Ca_JSR_T = 7.87372 mM, Ca_NSR = 2.71518 mM, Over = 1e-12, cmdnbar = 0.05 mM, trpnbar = 0.07 mM, kmcmdn = 0.00238 mM, kmtrpn = 0.0005 mM
  bmyo = cmdnbar + trpnbar - Ca_T + kmtrpn + kmcmdn
  cmyo = kmcmdn * kmtrpn - Ca_T * (kmtrpn + kmcmdn) + trpnbar * kmcmdn + cmdnbar * kmtrpn
  dmyo = (-kmtrpn) * kmcmdn * Ca_T
  Ca_i = 2 * sqrt(bmyo * bmyo - 3 * cmyo) / 3 * cos(arccos((9 * bmyo * cmyo - 2 * bmyo * bmyo * bmyo - 27 * dmyo) / (2 * (bmyo * bmyo - 3 * cmyo)^1.5)) / 3) - bmyo / 3
  d(Over)/dtime = 0
  d(Ca_T)/dtime = (-caiont) * AF / (vmyo * 2) + (ileak - iup) * vnsr / vmyo + Rel * vjsr / vmyo
  d(Ca_NSR)/dtime = iup - itr * vjsr / vnsr - ileak
  d(Ca_JSR_T)/dtime = itr - Rel